Cell type: Neutrophils
Species: Homo sapiens
Database: LM22 leukocyte signature matrix

Signature genes expressed highest in this cell type (47):
MGAM, CXCR2, VNN2, FFAR2, FCGR3B, P2RY13, CDA, AQP9, PGLYRP1, TNFRSF10C, CSF3R, STEAP4, FPR1, BTNL8, REPS2, CREB5, MEFV, VNN3P, MAK, APOBEC3A, QPCT, NFE2, TREM1, FPR2, C5AR1,
TLR2, PADI4, HAL, CXCR1, HSPA6, TREML2, MXD1, LILRA2, ADGRE2, MMP25, MNDA, CEACAM3, C5AR2, BST1, ALOX5, CHST15, INKA2, LST1, DPEP2, RIPOR2, PLEKHG3, SELL
